Pathway figure: Molecular mechanism of tumor-derived extracellular vesicles delivering c-Myc affects gastric cancer growth and metastasis via the KCNQ1OT1/miR-556-3p/CLIC1 axis
Paper: Tumor-derived extracellular vesicles shuttle c-Myc to promote gastric cancer growth and metastasis via the KCNQ1OT1/miR-556-3p/CLIC1 axis. Bopei Li, et al. Cell Death Dis. 2022 Mar;13(3):217. PMC8904444, F8
Text mining of the figure suggests these Homo sapiens genes: MYC, CLIC1, PIK3CA, PIK3CB, PIK3CD, PIK3CG, PIK3R3, PIK3R4, PIK3R5, PIK3R6, PIK3R1, PIK3R2, AKT1, AKT2, AKT3

Caption: Tumor-derived extracellular vesicles carrying c-Myc blocked miR-556-3p expression by upregulating KCNQ1OT1 to elevate CLIC1 expression,thus activating the PI3K/AKT pathway and accelerating gastric cancer cell proliferation, invasion, and migration.
